Organism: Rhizobium etli (strain ATCC 51251 / DSM 11541 / JCM 21823 / NBRC 15573 / CFN 42)

Sub-pathway: alpha-ribazole from 5,6-dimethylbenzimidazole
Step 1 of 2: Nicotinate-nucleotide--dimethylbenzimidazole phosphoribosyltransferase, gene cobT (RHE_CH02443), UniProt Q2K7G6, EC 2.4.2.21
  5,6-dimethylbenzimidazole + nicotinate beta-D-ribonucleotide = alpha-ribazole 5'-phosphate + nicotinate + H(+) [RHEA:11196]
  Evidence for the pathway: by sequence model

Pathway: alpha-ribazole biosynthesis (nucleoside biosynthesis) in Rhizobium etli (strain ATCC 51251 / DSM 11541 / JCM 21823 / NBRC 15573 / CFN 42).
